# Previtamin D(3)
KEGG compound C07711
Also called: Previtamin D3

Properties
  Formula: C27H44O
  Exact mass: 384.3392
  Mol weight: 384.64

Classification
  Lipids > ST  Sterol lipids > ST03 Secosteroids > ST0302 Vitamin D3 and derivatives

Cross-references
  CAS: 1173-13-3
  PubChem: 9913
  LIPIDMAPS: LMST03020222
  NIKKAJI: J16.363E
